# BREAKFIELD_ADJUSTED_XXX-MIR169AX2

Organism: Arabidopsis thaliana
Source: PlantGSEA

Predicted and Adjusted targets of ath-miR169a-star according to Breakfield et al., Genome Research 2011.

Genes (14):
DPE2, MIR169b, MIR169c, MIR169d, MIR169e, MIR169f, MIR169g, MIR169h, MIR169i, MIR169j, MIR169k, MIR169l, MIR169m, MIR169n

Collection: other
